O-Succinylbenzoyl-CoA 1,4-dihydroxy-2-naphthoate-lyase
KEGG reaction R04150

## Equation
2-Succinylbenzoyl-CoA <=> 1,4-Dihydroxy-2-naphthoate + CoA

## Compounds
CoA (C00010, C21H36N7O16P3S)
2-Succinylbenzoyl-CoA (C03160, C32H44N7O20P3S)
1,4-Dihydroxy-2-naphthoate (C03657, C11H8O4)

## Substrate-product pairs
CoA / 2-Succinylbenzoyl-CoA (RC00004)
2-Succinylbenzoyl-CoA / 1,4-Dihydroxy-2-naphthoate (RC01089)

## Enzymes
1,4-dihydroxy-2-naphthoyl-CoA synthase (EC 4.1.3.36)

## Comment
multi-step reaction
